# ITGA2B mutation
KEGG variant 3674v1, Homo sapiens
Type: Loss of function
Gene: ITGA2B  integrin alpha-IIb preproprotein

Variations:
- mutations; OmimVar: 607759

Networks:
- Integrin signaling (nt06548)

Diseases:
- Glanzmann thrombasthenia (H00226)

References:
- Jallu V et al. AlphaIIbbeta3 integrin: new allelic variants in Glanzmann thrombasthenia, effects on ITGA2B and ITGB3 mRNA splicing, expression, and structure-function. Hum Mutat 31:237-46 (2010) doi:10.1002/humu.21179
- Peretz H et al. Molecular diversity of Glanzmann thrombasthenia in southern India: new insights into mRNA splicing and structure-function correlations of alphaIIbbeta3 integrin  (ITGA2B, ITGB3). Hum Mutat 27:359-69 (2006) doi:10.1002/humu.20304
